# VPS25
Organism: Homo sapiens
Identifier: Q9BRG1
Protein name: Vacuolar protein-sorting-associated protein 25

Regulation collected from pathway and interaction resources:
Binding partners, no direction known: APIP [HPRD, SPIKE; PMID 16189514, 17145710]; CHMP6 [HINT, HPRD, HuRI, IntAct, Lit-BM-17; PMID 14505570, 15511219, 16371348, 16730941, 16856878, 16973552, 19686684, 33961781, 32296183]; CRLF3 [HuRI, IntAct; PMID 25416956, 29892012, 32296183]; RHOXF2 [HPRD, SPIKE; PMID 16189514]; SNF8 [HINT, HPRD, HuRI, IntAct, Lit-BM-17, SPIKE, Wang; PMID 14505570, 16371348, 16973552, 18539118, 33961781, 35271311, 16189514, 21516116, 25416956, 29892012, 31515488, 32296183, 17010938, 17145710]; TRIM27 [HuRI, IntAct; PMID 25416956, 29892012, 32296183]; VPS25 [HINT, Lit-BM-17; PMID 16371348, 19686684]; VPS36 [HINT, HPRD, HuRI, IntAct, Lit-BM-17; PMID 11278625, 14505570, 16371348, 16973552, 18539118, 33961781, 35271311, 32296183, 17010938]

Intercellular roles and location: ecm, intracellular, transmembrane